Ligand: Glycine
Organism: Mus musculus

Receptors in cell-cell communication lists:
1. Glra1 (Glycine receptor subunit alpha-1): listed by MEBOCOST; metabolite receptor
2. Glra2 (Glycine receptor subunit alpha-2): listed by MEBOCOST; metabolite receptor
3. Glra3 (Glycine receptor subunit alpha-3): listed by MEBOCOST; metabolite receptor
4. Glra4 (Glycine receptor subunit alpha-4): listed by MEBOCOST; metabolite receptor
5. Glrb (Glycine receptor subunit beta): listed by MEBOCOST; metabolite receptor
6. Gprc6a (G protein-coupled receptor family C group 6 member A): listed by MEBOCOST; metabolite receptor
7. Grin1 (Glutamate receptor ionotropic, NMDA 1): listed by MEBOCOST; metabolite receptor; PMID 28262924
8. Grin2a (Glutamate receptor ionotropic, NMDA 2A): listed by MEBOCOST; metabolite receptor
9. Grin2b (Glutamate receptor ionotropic, NMDA 2B): listed by MEBOCOST; metabolite receptor
10. Grin2c (Glutamate receptor ionotropic, NMDA 2C): listed by MEBOCOST; metabolite receptor
11. Grin2d (Glutamate receptor ionotropic, NMDA 2D): listed by MEBOCOST; metabolite receptor
12. Slc16a10 (Monocarboxylate transporter 10): listed by MEBOCOST; metabolite transporter
13. Slc36a1 (Proton-coupled amino acid transporter 1): listed by MEBOCOST; metabolite transporter
14. Slc6a5 (Sodium- and chloride-dependent glycine transporter 2): listed by MEBOCOST; metabolite transporter
15. Slc6a9 (Sodium- and chloride-dependent glycine transporter 1): listed by MEBOCOST; metabolite transporter